OptFlux repository model iCA1273: Lipopolysaccharide Biosynthesis   Recycling
Organism: an organism that the file does not name
29 reactions and 13 genes.

1. UDP glucosamine 4 epimerase (UACGAM4E)
   UDP N acetyl D glucosamine -> UDP N acetyl D galactosamine  (cytosol)
   Genes: ECW_m2193

2. lipidA B Structure transport via ABC system periplasm (LIPABabcpp)
   ATP [cytosol] + H2O [cytosol] + KDO 2 lipid A with laurate [cytosol] -> ADP [cytosol] + H+ [cytosol] + KDO 2 lipid A with laurate [periplasm] + Phosphate [cytosol]
   Genes: ECW_m1024

3. heptosyltransferase III LPS core synthesis (HEPTA3)
   ADP L glycero D manno heptose + phospho heptosyl heptosyl kdo2 lipidA -> ADP + H+ + heptosyl phospho heptosyl heptosyl kdo2 lipidA  (cytosol)
   Genes: ECW_m3908

4. LPS heptose kinase II LPS core synthesis (HEPKA2)
   ATP + heptosyl phospho heptosyl heptosyl kdo2 lipidA -> ADP + H+ + R1 inner core oligosaccharide lipid A E coli  (cytosol)
   Genes: ECW_m3903

5. glucosyltransferase I LPS R1 core synthesis (GLCR1TRA1)
   R1 glucosyl inner core oligosaccharide lipid A + UDPglucose -> R1 glucosyl glucosyl inner core oligosaccharide lipid A + H+ + UDP  (cytosol)
   Genes: ECW_m3901

6. glucosyltransferase II LPS R1 core synthesis (GLCR1TRA2)
   R1 glucosyl glucosyl inner core oligosaccharide lipid A + UDPglucose -> R1 glucosyl glucosyl glucosyl inner core oligosaccharide lipid A + H+ + UDP  (cytosol)

7. galactosyltransferase I LPS R1 core synthesis (GALR1TRA1)
   R1 glucosyl glucosyl glucosyl inner core oligosaccharide lipid A + UDPgalactose -> R1 galactosyl glucosyl glucosyl glucosyl inner core oligosaccharide lipid A + H+ + UDP  (cytosol)
   Genes: ECW_m3904

8. galactosyltransferase II LPS R1 core synthesis (GALR1TRA2)
   R1 galactosyl glucosyl glucosyl glucosyl inner core oligosaccharide lipid A + UDPgalactose -> core oligosaccharide lipid A + H+ + UDP  (cytosol)
   Genes: ECW_m3902

9. heptosyltransferase III LPS core synthesis (HEPTB3)
   ADP L glycero D manno heptose + phospho heptosyl heptosyl kdo2 lipidA with laurate -> ADP + H+ + heptosyl phospho heptosyl heptosyl kdo2 lipidA with laurate  (cytosol)
   Genes: ECW_m3908

10. LPS heptose kinase II LPS core synthesis (HEPKB2)
   ATP + heptosyl phospho heptosyl heptosyl kdo2 lipidA with laurate -> ADP + H+ + R1 inner core oligosaccharide lipid A E coli with laurate  (cytosol)
   Genes: ECW_m3903

11. glucosyltransferase I LPS R1 core synthesis (GLCR1TRB1)
   R1 glucosyl inner core oligosaccharide lipid A with laurate + UDPglucose -> R1 glucosyl glucosyl inner core oligosaccharide lipid A with laurate + H+ + UDP  (cytosol)
   Genes: ECW_m3901

12. glucosyltransferase II LPS R1 core synthesis (GLCR1TRB2)
   R1 glucosyl glucosyl inner core oligosaccharide lipid A with laurate + UDPglucose -> R1 glucosyl glucosyl glucosyl inner core oligosaccharide lipid A with laurate + H+ + UDP  (cytosol)

13. galactosyltransferase I LPS R1 core synthesis (GALR1TRB1)
   R1 glucosyl glucosyl glucosyl inner core oligosaccharide lipid A with laurate + UDPgalactose -> R1 galactosyl glucosyl glucosyl glucosyl inner core oligosaccharide lipid A with laurate + H+ + UDP  (cytosol)
   Genes: ECW_m3904

14. galactosyltransferase II LPS R1 core synthesis (GALR1TRB2)
   R1 galactosyl glucosyl glucosyl glucosyl inner core oligosaccharide lipid A with laurate + UDPgalactose -> core oligosaccharide lipid A with laurate + H+ + UDP  (cytosol)
   Genes: ECW_m3902

15. O6 anitgen x4 ligase periplasm (O6A4Lpp)
   core oligosaccharide lipid A with abundances (colipa_p) + O6 antigen x4 undecaprenyl diphosphate -> H+ + O6 antigen x4 core oligosaccharide lipid A (o6a4colipa_p) + Undecaprenyl diphosphate  (periplasm)

16. O6 antigen x4 core oligosaccharide lipid A transport periplasm to extracellular (O6A4COLIPAt1ex)
   O6 antigen x4 core oligosaccharide lipid A (o6a4colipa_p) + periplasmic lipid A binding protein -> O6 antigen x4 core oligosaccharide lipid A (o6a4colipa_LptA_p)  (periplasm)
   Genes: (ECW_m3473 and ECW_m4621 and ECW_m4622) or (ECW_m3473 and ECW_m4621 and ECW_m4622 and ECW_m3471)

17. O6 antigen x4 core oligosaccharide lipid A transport periplasm to extracellular (O6A4COLIPAt2ex)
   O6 antigen x4 core oligosaccharide lipid A (o6a4colipa_LptA_p) [periplasm] -> O6 antigen x4 core oligosaccharide lipid A (o6a4colipa_e) [extra_organism] + periplasmic lipid A binding protein [periplasm]
   Genes: ECW_m0054 and ECW_m0695

18. Lipid IVa periplasm transport via vector periplasm to extracellular (LIPIDAt1ex)
   2 3 2'3' Tetrakis beta hydroxymyristoyl D glucosaminyl 1 6 beta D glucosamine 1 4' bisphosphate (lipidA_p) + periplasmic lipid A binding protein -> 2 3 2'3' Tetrakis beta hydroxymyristoyl D glucosaminyl 1 6 beta D glucosamine 1 4' bisphosphate (lipidA_LptA_p)  (periplasm)
   Genes: (ECW_m3473 and ECW_m4621 and ECW_m4622) or (ECW_m3473 and ECW_m4621 and ECW_m4622 and ECW_m3471)

19. Lipid IVa core periplasm transport via vector periplasm to extracellular (LIPIDACOt1ex)
   2 3 2'3' Tetrakis beta hydroxymyristoyl D glucosaminyl 1 6 beta D glucosamine 1 4' bisphosphate (lipidA_core_p) + periplasmic lipid A binding protein -> 2 3 2'3' Tetrakis beta hydroxymyristoyl D glucosaminyl 1 6 beta D glucosamine 1 4' bisphosphate (lipidA_core_LptA_p)  (periplasm)
   Genes: (ECW_m3473 and ECW_m4621 and ECW_m4622) or (ECW_m3473 and ECW_m4621 and ECW_m4622 and ECW_m3471)

20. Lipid A periplasm transport via vector periplasm to extracellular (LIPAt1ex)
   KDO 2 lipid A (lipa_p) + periplasmic lipid A binding protein -> KDO 2 lipid A (lipa_LptA_p)  (periplasm)
   Genes: (ECW_m3473 and ECW_m4621 and ECW_m4622) or (ECW_m3473 and ECW_m4621 and ECW_m4622 and ECW_m3471)

21. phosphoethanolamine Lipid A periplasm transport via vector periplasm to extracellular (ENLIPAt1ex)
   phosphoethanolamine KDO 2 lipid A (enlipa_p) + periplasmic lipid A binding protein -> phosphoethanolamine KDO 2 lipid A (enlipa_LptA_p)  (periplasm)
   Genes: (ECW_m3473 and ECW_m4621 and ECW_m4622) or (ECW_m3473 and ECW_m4621 and ECW_m4622 and ECW_m3471)

22. core oligosaccharide lipid A transport via vector periplasm to extracellular (COLIPAt1ex)
   core oligosaccharide lipid A with abundances (colipa_p) + periplasmic lipid A binding protein -> core oligosaccharide lipid A with abundances (colipa_LptA_p)  (periplasm)
   Genes: (ECW_m3473 and ECW_m4621 and ECW_m4622) or (ECW_m3473 and ECW_m4621 and ECW_m4622 and ECW_m3471)

23. core oligosaccharide lipid A transport via vector periplasm to extracellular (COLIPAt2ex)
   core oligosaccharide lipid A with abundances (colipa_LptA_p) [periplasm] -> core oligosaccharide lipid A with abundances (colipa_e) [extra_organism] + periplasmic lipid A binding protein [periplasm]
   Genes: ECW_m0054 and ECW_m0695

24. enterobacterial common antigen x4 core oligosaccharide lipid A transport periplasm to extracellular (ECA4COLIPAt1ex)
   enterobacterial common antigen x4 core oligosaccharide lipid A (eca4colipa_p) + periplasmic lipid A binding protein -> enterobacterial common antigen x4 core oligosaccharide lipid A (eca4colipa_LptA_p)  (periplasm)
   Genes: (ECW_m3473 and ECW_m4621 and ECW_m4622) or (ECW_m3473 and ECW_m4621 and ECW_m4622 and ECW_m3471)

25. enterobacterial common antigen x4 core oligosaccharide lipid A transport periplasm to extracellular (ECA4COLIPAt2ex)
   enterobacterial common antigen x4 core oligosaccharide lipid A (eca4colipa_LptA_p) [periplasm] -> enterobacterial common antigen x4 core oligosaccharide lipid A (eca4colipa_e) [extra_organism] + periplasmic lipid A binding protein [periplasm]
   Genes: ECW_m0054 and ECW_m0695

26. arabinose modified core oligosaccharide lipid A transport via vector periplasm to extracellular (ACOLIPAt1ex)
   4 Amino 4 deoxy L arabinose modified core oligosaccharide lipid A (acolipa_p) + periplasmic lipid A binding protein -> 4 Amino 4 deoxy L arabinose modified core oligosaccharide lipid A (acolipa_LptA_p)  (periplasm)
   Genes: (ECW_m3473 and ECW_m4621 and ECW_m4622) or (ECW_m3473 and ECW_m4621 and ECW_m4622 and ECW_m3471)

27. arabinose modified core oligosaccharide lipid A transport via vector periplasm to extracellular (ACOLIPAt2ex)
   4 Amino 4 deoxy L arabinose modified core oligosaccharide lipid A (acolipa_LptA_p) [periplasm] -> 4 Amino 4 deoxy L arabinose modified core oligosaccharide lipid A (acolipa_e) [extra_organism] + periplasmic lipid A binding protein [periplasm]
   Genes: ECW_m0054 and ECW_m0695

28. cold Lipid A periplasm transport via vector periplasm to extracellular (CLIPAt1ex)
   cold adapted KDO 2 lipid A (lipa_cold_p) + periplasmic lipid A binding protein -> cold adapted KDO 2 lipid A (lipa_cold_LptA_p)  (periplasm)
   Genes: (ECW_m3473 and ECW_m4621 and ECW_m4622) or (ECW_m3473 and ECW_m4621 and ECW_m4622 and ECW_m3471)

29. enterobacterial common antigen x4 O antigen ligase periplasm (ECA4OALpp)
   core oligosaccharide lipid A with abundances (colipa_p) + enterobacterial common antigen x4 undecaprenyl diphosphate -> enterobacterial common antigen x4 core oligosaccharide lipid A (eca4colipa_p) + H+ + Undecaprenyl diphosphate  (periplasm)

Genes: ECW_m3473, ECW_m4621, ECW_m4622, ECW_m3471, ECW_m2193, ECW_m1024, ECW_m3908, ECW_m3903, ECW_m3901, ECW_m3904, ECW_m3902, ECW_m0054, ECW_m0695